MNXR161226: Phospholipid: diacylglycerol acyltransferase (16:1(9Z)/20:4(5Z,8Z,11Z,14Z)/16:0)

Reaction: 1,2-Diacyl-sn-glycerol(16:1(9Z)/20:4(5Z,8Z,11Z,14Z)) + Phosphatidylethanolamine(18:2(9Z,12Z)/16:0) = 1-18:2(9Z,12Z)-2-lysophosphatidylethanolamine + Triacylglycerol (16:1(9Z)/20:4(5Z,8Z,11Z,14Z)/16:0)
Not balanced or not checked.

The same reaction in each source database:
- BiGG PLDAGAT_HDE_ARA_PALM_PE_16_c (Phospholipid: diacylglycerol acyltransferase (16:1(9Z)/20:4(5Z,8Z,11Z,14Z)/16:0)): 1-18:2(9Z,12Z)-2-lysophosphatidylethanolamine + Triacylglycerol (16:1(9Z)/20:4(5Z,8Z,11Z,14Z)/16:0) = 1,2-Diacyl-sn-glycerol(16:1(9Z)/20:4(5Z,8Z,11Z,14Z)) + Phosphatidylethanolamine(18:2(9Z,12Z)/16:0)
